Ortholog: sn-glycerol 3-phosphate transport system ATP-binding protein
KEGG ortholog K05816
Symbol: ugpC
EC: 7.6.2.10

[Pathways]
  ABC transporters (map02010)

[Functional classification]
  KEGG Orthology (KO) > Brite Hierarchies > Protein families: signaling and cellular processes > Transporters
  Enzymes > 7. Translocases > 7.6  Catalysing the translocation of other compounds > 7.6.2  Linked to the hydrolysis of a nucleoside triphosphate > 7.6.2.10  ABC-type glycerol 3-phosphate transporter
  Transporters > ABC transporters, prokaryotic type > Saccharide, polyol, and lipid transporters > Putative sn-Glycerol 3-phosphate transporter

[Genes in model organisms]
  Escherichia coli K-12 MG1655: ugpC
  Mycobacterium tuberculosis H37Rv: ugpC

[Cross-references]
  COG: COG3839
  GO: 0015430
  TC: 3.A.1.1.3

[References]
  Overduin P et al. Nucleotide sequence of the ugp genes of Escherichia coli K-12: homology to the maltose system. Mol Microbiol 2:767-75 (1988) PMID:3062310
  Hekstra D and Tommassen J. Functional exchangeability of the ABC proteins of the periplasmic binding protein-dependent transport systems Ugp and Mal of Escherichia coli. J Bacteriol 175:6546-52 (1993) PMID:8407831
